EC 5.1.3.6: UDP-glucuronate 4-epimerase (BRENDA)
Reaction: UDP-glucuronate = UDP-D-galacturonate
Class: Isomerases > Racemases and epimerases > Acting on carbohydrates and derivatives
Synonyms: Epimerase, uridine diphosphoglucuronate, Uridine diphospho-D-galacturonic acid 4-epimerase, UDP glucuronic epimerase, Uridine diphosphoglucuronic epimerase, UDP-galacturonate 4-epimerase, Uridine diphosphoglucuronate epimerase, UDP-D-galacturonic acid 4-epimerase, GAE, uridine diphosphate galacturonate 4-epimerase, UDPGLE, GAE1, GAE4, UDP-GlcA 4-epimerase, AtUGlcAE1, GAE2, GAE3, GAE5, GAE6, UDP-glucuronic acid 4-epimerase, UGlcAE, ZmUGlcAE, UDP-GlcA 4-epimerase1, UDP-GlcA 4-epimerase2, AtUGlcAE2, UDP-GlcA 4-epimerase3, AtUGlcAE3, OsUGlcAE3, UDP-D-glucuronate-4-epimerase, UDP-D-glucuronic acid 4-epimerase, OcUGlcAE3, UGlcAE3
BRENDA pathways: ascorbate metabolism
KEGG pathways: Amino sugar and nucleotide sugar metabolism; Ascorbate and aldarate metabolism
MetaCyc pathways: L-ascorbate biosynthesis V (euglena, D-galacturonate pathway); UDP-alpha-D-galacturonate biosynthesis I (from UDP-D-glucuronate)

Protein in Arabidopsis thaliana: GAE6 (Q9LIS3) (cv. Columbia-0; GAE6 (Q9LIS3): cv. Columbia-0) [Usadel 2004]; GAE4 (O22141), At1g02000 (Q67ZJ4), GAE1 (Q9M0B6), GAE5 (Q9STI6) [Molhoj 2004]; GAE4 (O22141) [Gu 2004]; GAE4 (O22141), GAE3 (O81312), GAE6 (Q9LIS3), GAE2 (Q9LPC1), GAE1 (Q9M0B6), GAE5 (Q9STI6) (GAE4 (O22141): syncytia induced by nematode Heterodera schachtii; GAE3 (O81312): syncytia induced by nematode Heterodera schachtii; GAE6 (Q9LIS3): syncytia induced by nematode Heterodera schachtii; GAE2 (Q9LPC1): syncytia induced by nematode Heterodera schachtii; GAE1 (Q9M0B6): syncytia induced by nematode Heterodera schachtii; GAE5 (Q9STI6): syncytia induced by nematode Heterodera schachtii) [Siddique 2009]; GAE4 (O22141), GAE6 (Q9LIS3), GAE1 (Q9M0B6) [Gu 2009]; studied in [Pang 2010]
Natural substrates and products in Arabidopsis thaliana: UDP-glucuronate <=> UDP-D-galacturonate [Gu 2009]
Substrates and products in Arabidopsis thaliana: UDP-glucuronate <=> UDP-D-galacturonate [Usadel 2004]; no epimerization of UDP-D-glucose and UDP-D-xylulose [Molhoj 2004]; UDP-glucuronate -> UDP-D-galacturonate [Molhoj 2004]; UDP-glucuronate <=> UDP-D-galacturonate (the recombinant enzyme establishes a 1.3:1 equilibrium between UDP-D-galacturonate and UDP-glucuronate) [Molhoj 2004]; UDP-D-glucuronate <=> UDP-D-galacturonate (recombinant AtUGlcAE1DELTA1-64 favors the formation of UDP-D-galacturonate over UDP-glucuronate) [Gu 2004]; UDP-D-glucuronate -> UDP-D-galacturonate [Pang 2010]
Cofactors in Arabidopsis thaliana: NAD+ (GAE1 expressed in Pichia pastoris already contains tightly bound NAD+ or NADP+) [Molhoj 2004]; NADP+ (GAE1 expressed in Pichia pastoris already contains tightly bound NAD+ or NADP+) [Molhoj 2004]
Inhibitors (-) in Arabidopsis thaliana: no inhibition: UDP, UDP-D-glucose or UDP-D-galactose [Molhoj 2004]; UDP-D-Xyl (strong) [Molhoj 2004]; ADP-Ara (2 mM, about 55% inhibition) [Gu 2004]; KCl (above 300 mM, inhibits activity of recombinant AtUGlcAE1DELTA1-64) [Gu 2004]; NaCl (above 300 mM, inhibits activity of recombinant AtUGlcAE1DELTA1-64) [Gu 2004]; UDP (2 mM, about 60% inhibition) [Gu 2004]; UDP-Xyl (2 mM, about 60% inhibition) [Gu 2004]; UDP [Gu 2009]; UDP-xylose [Gu 2009]
Ki in Arabidopsis thaliana: 0.1107 mM for UDP (recombinant AtUGlcAE3, position 1-53 is lacking) [Gu 2009]; 0.1341 mM for UDP (recombinant AtUGlcAE2, position 1-68 is lacking) [Gu 2009]; 0.1436 mM for UDP (recombinant AtUGlcAE1, position 1-64 is lacking) [Gu 2009]; 0.2473 mM for UDP-xylose (recombinant AtUGlcAE3, position 1-53 is lacking) [Gu 2009]; 0.2972 mM for UDP-xylose (recombinant AtUGlcAE1, position 1-64 is lacking) [Gu 2009]; 0.3051 mM for UDP-xylose (recombinant AtUGlcAE2, position 1-68 is lacking) [Gu 2009]
KM in Arabidopsis thaliana: 0.23 mM for UDP-D-glucuronate (25°C, pH 7.9, recombinant enzyme) [Usadel 2004]; 0.19 mM for UDP-glucuronate [Molhoj 2004]; 0.72 mM for UDP-D-glucuronate [Gu 2004]; 0.358 mM for UDP-glucuronate (recombinant AtUGlcAE2, lacking the amino acid position 1-68, in 0.1 M sodium phosphate, pH 7.6) [Gu 2009]; 0.426 mM for UDP-glucuronate (recombinant AtUGlcAE3, lacking the amino acid position 1-53, in 0.1 M sodium phosphate, pH 7.6) [Gu 2009]
kcat in Arabidopsis thaliana: 24 s-1 for UDP-glucuronate [Gu 2004]; 0.9 s-1 for UDP-glucuronate (recombinant AtUGlcAE2, lacking the amino acid position 1-68, in 0.1 M sodium phosphate, pH 7.6) [Gu 2009]; 10 s-1 for UDP-glucuronate (recombinant AtUGlcAE3, lacking the amino acid position 1-53, in 0.1 M sodium phosphate, pH 7.6) [Gu 2009]
Function in Arabidopsis thaliana: physiological function (GAE is necessary for Arabidopsis root hair growth) [Pang 2010]
Localisation in Arabidopsis thaliana: microsome (exclusively localized in microsomal fraction, anchored to membrane) [Molhoj 2004]
Source tissue in Arabidopsis thaliana: anther [Usadel 2004]; cauline leaf [Usadel 2004]; cauline leaf (GAE1) [Usadel 2004]; cauline leaf (GAE2) [Usadel 2004]; flower [Usadel 2004, Gu 2004]; flower (GAE1) [Usadel 2004]; flower (GAE2) [Usadel 2004]; leaf (GAE1) [Usadel 2004]; leaf (GAE2) [Usadel 2004]; leaf (only in leaf veins) [Usadel 2004]; pollen (only detected after pollen maturation) [Usadel 2004]; root (expressed in root hair zone) [Usadel 2004]; root (expression of GAE4 is confined to root tips) [Usadel 2004]; root (GAE1 is expressed throughout the root) [Usadel 2004]; root (GAE2 is expressed throughout the root) [Usadel 2004]; root (GAE3 is expressed in root hair zone) [Usadel 2004]; silique [Usadel 2004]; silique (GAE1) [Usadel 2004]; silique (GAE2) [Usadel 2004]; stem [Usadel 2004, Gu 2004]; stem (GAE1) [Usadel 2004]; stem (GAE2) [Usadel 2004]; flower (strong expression) [Molhoj 2004]; leaf (strong expression) [Molhoj 2004]; leaf (moderate expression) [Molhoj 2004]; moderate expression throughout the plant [Molhoj 2004]; no expression in root or inflorescence [Molhoj 2004]; root (strong expression) [Molhoj 2004]; silique (strong expression) [Molhoj 2004]; silique (moderate expression) [Molhoj 2004]; stem (strong expression) [Molhoj 2004]; leaf [Gu 2004]; root [Gu 2004, Siddique 2009]; seedling [Siddique 2009]; root hair [Pang 2010]
Subunits in Arabidopsis thaliana: dimer (2 * 43500) [Gu 2004]; dimer (2 * 44100, recombinant enzyme, lacking the putative transmembrane domain at amino acid position 1-53, determined by gel filtration) [Gu 2009]; dimer (2 * 45500, recombinant AtUGlcAE2, lacking the putative transmembrane domain at amino acid position 1-68, determined by gel filtration) [Gu 2009]
Molecular weight in Arabidopsis thaliana: 43500 Da (2 * 43500) [Gu 2004]; 88000 Da (recombinant AtUGlcAE1DELTA1-64, gel filtration) [Gu 2004]; 44100 Da (2 * 44100, recombinant enzyme, lacking the putative transmembrane domain at amino acid position 1-53, determined by gel filtration) [Gu 2009]; 45500 Da (2 * 45500, recombinant AtUGlcAE2, lacking the putative transmembrane domain at amino acid position 1-68, determined by gel filtration) [Gu 2009]; 88500 Da (recombinant AtUGlcAE2, lacking the putative transmembrane domain at amino acid position 1-68, determined by gel filtration) [Gu 2009]; 88500 Da (recombinant AtUGlcAE3, lacking the putative transmembrane domain at amino acid position 1-53, determined by gel filtration) [Gu 2009]
pH optimum in Arabidopsis thaliana: 7.9 [Usadel 2004]; 7.6 [Molhoj 2004]; 7.4-7.6 (recombinant AtUGlcAE1DELTA1-64) [Gu 2004]; 7.6 (recombinant AtUGlcAE2, lacking the amino acid position 1-68) [Gu 2009]; 7.6 (recombinant AtUGlcAE3, lacking the amino acid position 1-53) [Gu 2009]
pH range in Arabidopsis thaliana: 5-9 (pH 5.0: about 65% of maximal activity, pH 9.0: about 95% of maximal activity) [Usadel 2004]; 5-8.9 (pH 5.0: about 75% of maximal activity, pH 8.9: 93% of maximal activity) [Molhoj 2004]
Temperature optimum in Arabidopsis thaliana: 30-42 °C (recombinant AtUGlcAE1DELTA1-64) [Gu 2004]; 37 °C (assay at) [Gu 2009]; 37 °C (recombinant AtUGlcAE2, lacking the amino acid position 1-68) [Gu 2009]
Thermal stability in Arabidopsis thaliana: -20 °C (recombinant enzyme is still fully active after 1 year in storage) [Gu 2009]
Stability in Arabidopsis thaliana: freezing and thawing of the crude extract in absence of cryoprotectants abolishes enzymatic activity entirely [Molhoj 2004]; KCl or NaCl, above 300 mM, completly inactivates the enzyme, when stored at -20°C for 2 weeks [Gu 2004]
Storage in Arabidopsis thaliana: -20°C or -80°C in 50% v/v glycerol, 7 days, enzyme retains approximately 80% of its activity [Molhoj 2004]
Cloning in Arabidopsis thaliana: expression in Pichia pastoris [Usadel 2004, Molhoj 2004]; no recovery of active recombinant enzyme when full-length AtUGlcAE1 is expressed in Escherichia coli due to the hydrophobic domain that results in un- or misfolded protein in inclusion bodies within Escherichia coli. Recombinant AtUGlcAE1DELTA1-64, lacking the putative transmembrane domain, can be expressed in Escherichia coli [Gu 2004]; expression in Agrobacterium tumefaciens [Siddique 2009]; expression in Escherichia coli [Gu 2009]; isoform GAE6 is expressed in Escherichia coli BL21(DE3) cells [Pang 2010]
Purification in Arabidopsis thaliana: partial, AtUGlcAE1DELTA1-64 expressed in Escherichia coli [Gu 2004]; by using gel filtration and anion exchange chromatography [Gu 2009]; nickel-charged His-Bind column chromatography and Superdex 200 gel filtration [Pang 2010]
Names used in Arabidopsis thaliana: GAE1 [Usadel 2004, Molhoj 2004]; GAE2 [Usadel 2004, Molhoj 2004]; GAE3 [Usadel 2004, Molhoj 2004]; GAE4 [Usadel 2004, Molhoj 2004]; GAE6 [Usadel 2004]; GAE5 [Molhoj 2004]; AtUGlcAE1 [Gu 2004, Gu 2009]; UDP-GlcA 4-epimerase [Gu 2004]; UDP-glucuronic acid 4-epimerase [Siddique 2009]; AtUGlcAE2 [Gu 2009]; AtUGlcAE3 [Gu 2009]; UDP-GlcA 4-epimerase1 [Gu 2009]; UDP-GlcA 4-epimerase2 [Gu 2009]; UDP-GlcA 4-epimerase3 [Gu 2009]; GAE [Pang 2010]; GAE6 (isoform) [Pang 2010]; UDP-D-glucuronic acid 4-epimerase [Pang 2010]

Protein in Streptococcus pneumoniae: type 1 [Munoz 1999]
Natural substrates and products in Streptococcus pneumoniae: the enzyme is required for capsular biosynthesis [Munoz 1999]
Substrates and products in Streptococcus pneumoniae: UDP-D-glucuronate <=> UDP-D-galacturonate (equilibrium constant in direction of UDP-galacturonate formation is 1.3) [Munoz 1999]
Cofactors in Streptococcus pneumoniae: NAD+ (50 nM to 5 mM, does not affect activity) [Munoz 1999]
Inhibitors (-) in Streptococcus pneumoniae: CDP-glucose [Munoz 1999]; galactose [Munoz 1999]; GDP-glucose [Munoz 1999]; GMP [Munoz 1999]; NaCl (progressive decrease in activity above 100 mM NaCl, activity drops below 50% at 250 mM) [Munoz 1999]; p-hydroxymercuribenzoate (reactivation by NAD+ and 2-mercaptoethanol) [Munoz 1999]; UDP [Munoz 1999]; UDP-galactose [Munoz 1999]; UDP-glucose [Munoz 1999]; UDP-mannose [Munoz 1999]; UDP-xylose [Munoz 1999]; UMP [Munoz 1999]
KM in Streptococcus pneumoniae: 0.24 mM for UDP-D-glucuronate (pH 7.5, 37°C) [Munoz 1999]
Subunits in Streptococcus pneumoniae: dimer (2 * 40000, SDS-PAGE) [Munoz 1999]
Molecular weight in Streptococcus pneumoniae: 40000 Da (2 * 40000, SDS-PAGE) [Munoz 1999]; 80000 Da (gel filtration) [Munoz 1999]
pH optimum in Streptococcus pneumoniae: 7.5 [Munoz 1999]
pH range in Streptococcus pneumoniae: 6.5-10 (pH 6.5: about 50% of maximal activity, pH 10.0: about 25% of maximal activity) [Munoz 1999]
Temperature optimum in Streptococcus pneumoniae: 37-42 °C [Munoz 1999]
Thermal stability in Streptococcus pneumoniae: 25 °C (60 min, about 35% loss of activity) [Munoz 1999]; 30 °C (60 min, about 50% loss of activity) [Munoz 1999]; 37 °C (60 min, about 75% loss of activity) [Munoz 1999]; 42 °C (60 min, about 20% loss of activity) [Munoz 1999]
Cloning in Streptococcus pneumoniae: overexpression in Escherichia coli [Munoz 1999]
Names used in Streptococcus pneumoniae: UDPGLE [Munoz 1999]; uridine diphosphate galacturonate 4-epimerase [Munoz 1999]

Protein in Albuca bracteata: A0A1J0KK43 (i.e. Albuca bracteata) [Yin 2016]
Natural substrates and products in Albuca bracteata: UDP-glucuronate <=> UDP-D-galacturonate [Yin 2016]
Cofactors in Albuca bracteata: recombinant OcUGlcAE3 does not require exogenous NAD+, suggesting the recombinant OcUGlcAE3 contains tightly bound NAD+ [Yin 2016]
Function in Albuca bracteata: evolution (the enzyme is a member of the UGlcAE family, a subfamily of the the SDR enzyme superfamily. The only three family members are OcUGlcAE1, OcUGlcAE2, and OcUGlcAE3, isolated from Ornithogalum caudatum. Phylogenetic relationships of OcUGlcAE with other UGlcAE, UGE (UDP-D-glucose 4-epimerase) and UXE (UDP-D-xylose 4-epimerase) enzymes are analyzed) [Yin 2016]; malfunction (deletion of the conversed GxxGxxG motif result in the activity loss of OcUGlcAE3) [Yin 2016]; the N-terminus of UGlcAEs plays important roles in their soluble expression and 4-epimerase activity [Yin 2016]; physiological function (UDP-D-glucuronic acid 4-epimerase OcUGlcAE3 is involved in the biosynthesis of root polysaccharides) [Yin 2016]
Expression in Albuca bracteata: up-regulated (OcUGlcAE3 is proposed to be environmentally induced) [Yin 2016]
Localisation in Albuca bracteata: membrane (membrane-bound) [Yin 2016]; microsome [Yin 2016]
Source tissue in Albuca bracteata: bulb (sterile, moderate activity) [Yin 2016]; leaf (low activity) [Yin 2016]; negligible activity in non-sterile bulbs and flowers [Yin 2016]; root (UGlcAE3 expression is root-specific, high activity) [Yin 2016]
Variants in Albuca bracteata: deletion of a putative transmembrane domain of 128 aa in the N-terminus, allowing the recombinant expression of a soluble enzyme. Deletion of the conversed GxxGxxG motif in turn results in the activity loss of OcUGlcAE3 [Yin 2016]
Subunits in Albuca bracteata: x * 50579, sequence calculation [Yin 2016]
pH optimum in Albuca bracteata: 8-8.5 (optimum 1) [Yin 2016]; 10 (optimum 2) [Yin 2016]
pH range in Albuca bracteata: 4-11 (activity range, enzyme activity increases gradually with the increase of pH. When pH reaches the range of pH 8-8.5, the enzyme displays the highest activity. With the further increase of pH to about pH 9, the activity of the enzyme decreases slightly. At pH 9-10, the activity of OcUGlcAE3 increases gradually, and reaches the highest activity again at pH value of 10. Above the pH 10.0, the activity decreases, 80% of maximal activity at pH 12.0. M-type pH profile) [Yin 2016]
Temperature optimum in Albuca bracteata: 30 °C (optimum 1) [Yin 2016]; 42 °C (optimum 2) [Yin 2016]
Temperature range in Albuca bracteata: 60 °C (activity range, M-type temperature profile, overview) [Yin 2016]
pI in Albuca bracteata: 9.77 (sequence calculation) [Yin 2016]
Cloning in Albuca bracteata: gene UGlcAE3, DNA and amino acid sequence determination and analysis, sequence comparisons and phylogenetic analysis, real-time quantitative PCR enzyme expression analysis, recombinant expression in Pichia pastoris strain GS115 in the microsomal fraction. The recombinant OcUGlcAE3 can form a microsomal protein by the N-terminal membrane anchor sequence, or can be secrete into the extracellular space through the guidance of the signal peptide. OcUGlcAE3 can be expressed in Escherichia coli strain Transetta (DE3) only as truncated enzyme with deletion of a putative transmembrane domain of 128 aa in the N-terminus [Yin 2016]
Names used in Albuca bracteata: OcUGlcAE3 [Yin 2016]; UDP-D-glucuronic acid 4-epimerase [Yin 2016]; UGlcAE [Yin 2016]; UGlcAE3 [Yin 2016]

Protein in Zea mays: UGlcAE (Q304Y2) [Gu 2009]
Natural substrates and products in Zea mays: UDP-glucuronate <=> UDP-D-galacturonate [Gu 2009]
Inhibitors (-) in Zea mays: UDP (2 mM, strong inhibition of recombinant ZmUGlcAE1-47) [Gu 2009]; UDP-xylose (2 mM, strong inhibition of recombinant ZmUGlcAE1-47) [Gu 2009]
Ki in Zea mays: 0.0632 mM for UDP (recombinant ZmUGlcAE, position 1-47 is lacking) [Gu 2009]; 0.0731 mM for UDP-xylose (recombinant ZmUGlcAE, position 1-47 is lacking) [Gu 2009]
KM in Zea mays: 0.397 mM for UDP-glucuronate (recombinant ZmUGlcAE, lacking the putative transmembrane domain at amino acid position 1-47, in 0.1 M sodium phosphate, pH 7.6) [Gu 2009]
kcat in Zea mays: 10.1 s-1 for UDP-glucuronate (recombinant ZmUGlcAE, lacking the putative transmembrane domain at amino acid position 1-47, in 0.1 M sodium phosphate, pH 7.6) [Gu 2009]
Variants in Zea mays: DELTA1-47 (recombinant product ZmUGlcAE, lacking the putative transmembrane domain, converts UDP-glucuronic acid to UDP-alpha-D-galacturonic acid while control Escherichia coli cells containing empty vector have no enzyme activity) [Gu 2009]
Subunits in Zea mays: dimer (2 * 42900, recombinant ZmUGlcAE, lacking the putative transmembrane domain at amino acid position 1-47, determined by gel filtration) [Gu 2009]
Molecular weight in Zea mays: 42900 Da (2 * 42900, recombinant ZmUGlcAE, lacking the putative transmembrane domain at amino acid position 1-47, determined by gel filtration) [Gu 2009]; 81400 Da (recombinant ZmUGlcAE, lacking the putative transmembrane domain at amino acid position 1-47, determined by gel filtration) [Gu 2009]
pH optimum in Zea mays: 7.2-7.8 (optimal pH in phosphate buffer for the activity of recombinant enzyme ZmUGlcAE1-47 lacking the transmembrane domain) [Gu 2009]
pH range in Zea mays: 4-10 (the activity of ZmUGlcAE1-47 is completely abolished when assays are conducted at pH value below 4 or above 10) [Gu 2009]
Temperature optimum in Zea mays: 37 °C (assay at) [Gu 2009]
Thermal stability in Zea mays: -20 °C (recombinant enzyme ZmUGlcAE lacking the putative transmembrane domain is stable (more than 6 months) when stored as a crude extract at 20°C) [Gu 2009]; -20-65 °C (the activity of ZmUGlcAE lacking the putative transmembrane domain is completely abolished when assays are conducted at pH value below 4 or above 10, or when the assay temperature is above 65°C) [Gu 2009]
Storage in Zea mays: -20°C, recombinant enzyme ZmUGlcAE lacking the putative transmembrane domain is stable (more than 6 months) when stored as a crude extract [Gu 2009]
Cloning in Zea mays: recombinant ZmUGlcAE, lacking the putative transmembrane domain at amino acid position 1-47, is expressed in Escherichia coli [Gu 2009]
Purification in Zea mays: by using gel filtration and anion exchange chromatography [Gu 2009]
Names used in Zea mays: UDP-GlcA 4-epimerase [Gu 2009]; UGlcAE [Gu 2009]; ZmUGlcAE [Gu 2009]

Protein in Dolichospermum flos-aquae: studied in [Maitra 1974, Gaunt 1974]
Reaction and mechanism in Dolichospermum flos-aquae: UDP-glucuronate = UDP-D-galacturonate (formation of a 4-keto intermediate) [Maitra 1974]
Substrates and products in Dolichospermum flos-aquae: UDPglucuronate -> UDP-D-galacturonate [Maitra 1974, Gaunt 1974]
Inhibitors (-) in Dolichospermum flos-aquae: ADPglucose [Gaunt 1974]; AMP [Gaunt 1974]; CDPglucose [Gaunt 1974]; CMP [Gaunt 1974]; GDP [Gaunt 1974]; GMP [Gaunt 1974]; NAD+ [Gaunt 1974]; NADP+ [Gaunt 1974]; TDP [Gaunt 1974]; TDPglucose [Gaunt 1974]; UDP [Gaunt 1974]; UDPglucose [Gaunt 1974]; UMP [Gaunt 1974]; UTP [Gaunt 1974]
KM in Dolichospermum flos-aquae: 0.037 mM for UDPglucuronate [Gaunt 1974]
Molecular weight in Dolichospermum flos-aquae: 54000 Da (gel filtration) [Gaunt 1974]
pH optimum in Dolichospermum flos-aquae: 8.5 (epimerization of UDPglucuronate to UDPgalacturonate) [Gaunt 1974]
pH range in Dolichospermum flos-aquae: 7-10 (about 50% of maximal activity at pH 7 and 10, epimerization of UDPglucuronate to UDPgalacturonate) [Gaunt 1974]
Purification in Dolichospermum flos-aquae: partial [Gaunt 1974]

Protein in Oryza sativa: Os02g0791500 (Q6K9M5) [Gu 2009]
Natural substrates and products in Oryza sativa: UDP-glucuronate <=> UDP-D-galacturonate [Gu 2009]
Inhibitors (-) in Oryza sativa: UDP [Gu 2009]; UDP-xylose [Gu 2009]
Ki in Oryza sativa: 0.1145 mM for UDP (recombinant OsUGlcAE3, position 1-53 is lacking) [Gu 2009]; 0.1599 mM for UDP-xylose (recombinant OsUGlcAE3, position 1-53 is lacking) [Gu 2009]
KM in Oryza sativa: 0.259 mM for UDP-glucuronate (recombinant OsUGlcAE3, lacking the amino acid position 1-53, in 0.1 M sodium phosphate, pH 7.6) [Gu 2009]
kcat in Oryza sativa: 37.4 s-1 for UDP-glucuronate (recombinant OsUGlcAE3, lacking the amino acid position 1-53, in 0.1 M sodium phosphate, pH 7.6) [Gu 2009]
Subunits in Oryza sativa: dimer (2 * 44300, recombinant OsUGlcAE3, lacking the putative transmembrane domain at amino acid position 1-53, determined by gel filtration) [Gu 2009]
Molecular weight in Oryza sativa: 44300 Da (2 * 44300, recombinant OsUGlcAE3, lacking the putative transmembrane domain at amino acid position 1-53, determined by gel filtration) [Gu 2009]; 92200 Da (recombinant OsUGlcAE3, lacking the putative transmembrane domain at amino acid position 1-53, determined by gel filtration) [Gu 2009]
pH optimum in Oryza sativa: 7.6 (recombinant OsUGlcAE3, lacking the amino acid position 1-53) [Gu 2009]
Temperature optimum in Oryza sativa: 37 °C (recombinant OsUGlcAE3, lacking the amino acid position 1-53) [Gu 2009]
Cloning in Oryza sativa: expression in Escherichia coli [Gu 2009]
Purification in Oryza sativa: by using gel filtration and anion exchange chromatography [Gu 2009]
Names used in Oryza sativa: OsUGlcAE3 [Gu 2009]; UDP-GlcA 4-epimerase3 [Gu 2009]

Protein in Gossypium hirsutum: cultivar Xuzhou 142 [Pang 2010]
Substrates and products in Gossypium hirsutum: UDP-D-glucuronate -> UDP-D-galacturonate [Pang 2010]
Source tissue in Gossypium hirsutum: cotton fiber (isoform GAE3 is highly preferentially expressed in fast elongating fiber cells) [Pang 2010]; fiber (isoform GAE3 is highly preferentially expressed in fast elongating fiber cells) [Pang 2010]
Cloning in Gossypium hirsutum: isoform GAE3 is expressed in Escherichia coli BL21(DE3) cells [Pang 2010]
Purification in Gossypium hirsutum: nickel-charged His-Bind column chromatography and Superdex 200 gel filtration [Pang 2010]
Names used in Gossypium hirsutum: GAE [Pang 2010]; GAE3 (isoform) [Pang 2010]; UDP-D-glucuronic acid 4-epimerase [Pang 2010]

Protein in Linum usitatissimum: studied in [Wojtasik 2011]
Substrates and products in Linum usitatissimum: UDP-D-glucuronate -> UDP-D-galacturonate [Wojtasik 2011]
Function in Linum usitatissimum: physiological function (GAE delivers the main substrate for pectin biosynthesis) [Wojtasik 2011]
Expression in Linum usitatissimum: down-regulated (GAE mRNA level decreases after Fusarium oxysporum infection) [Wojtasik 2011]
Source tissue in Linum usitatissimum: seedling [Wojtasik 2011]
Names used in Linum usitatissimum: GAE [Wojtasik 2011]; UDP-D-glucuronate-4-epimerase [Wojtasik 2011]

Protein in Abies grandis / Pinus sylvestris: studied in [Dalessandro 1977]
Natural substrates and products in Abies grandis / Pinus sylvestris: enzyme is required for the nucleoside diphosphate sugar interconversion [Dalessandro 1977]
Substrates and products in Abies grandis / Pinus sylvestris: UDPglucuronate -> UDP-D-galacturonate [Dalessandro 1977]
Source tissue in Abies grandis / Pinus sylvestris: cambium (enzyme activity decreases during the differentiation of cambial cells to xylem) [Dalessandro 1977]; xylem (differentiated and differentiating cells, enzyme activity decreases during the differentiation of cambial cells to xylem) [Dalessandro 1977]

Protein in Raphanus sativus: studied in [Davidson 1966]
Substrates and products in Raphanus sativus: UDPglucuronate -> UDP-D-galacturonate [Davidson 1966]
Source tissue in Raphanus sativus: root [Davidson 1966]
Storage in Raphanus sativus: -10°C, stable for at least 1 year [Davidson 1966]

Protein in Vigna radiata var. radiata: studied in [Feingold 1960]
Substrates and products in Vigna radiata var. radiata: UDPglucuronate -> UDP-D-galacturonate [Feingold 1960]
Source tissue in Vigna radiata var. radiata: seedling [Feingold 1960]

Protein in Acer pseudoplatanus: studied in [Bolwell 1985]
Substrates and products in Acer pseudoplatanus: UDPglucuronate -> UDP-D-galacturonate [Bolwell 1985]

References:
[Dalessandro 1977] Dalessandro, G.; Northcote, D.H. Changes in enzymic activities of nucleoside diphosphate sugar interconversions during differentiation of cambium to xylem in pine and fir (1977), Biochem. J., 162, 281-288.
[Bolwell 1985] Bolwell, G.P.; Dalessandro, G.; Northcote, D.H. Decrease of polygalacturonic acid synthase during xylem differentiation in sycamore (1985), Phytochemistry, 24, 699-702.
[Maitra 1974] Maitra, U.S.; Gaunt, M.A.; Ankel, H. The mechanism of uridine diphosphate sugar-4-epimerase reactions. Isotope discrimination with 4-tritiated substrates (1974), J. Biol. Chem., 249, 3075-3078.
[Gaunt 1974] Gaunt, M.A.; Maitra, U.S.; Ankel, H. Uridine diphosphate galacturonate 4-epimerase from the blue-green alga Anabaena flos-aquae (1974), J. Biol. Chem., 249, 2366-2372.
[Davidson 1966] Davidson, E.A. UDP-D-galacturonic acid 4-epimerase from radish roots (1966), Methods Enzymol., 8, 276-277.
[Feingold 1960] Feingold, D.S.; Neufeld, E.F.; Hassid, W.Z. The 4-epimerization and decarboxylation of uridine diphosphate D-glucuronic acid by extracts from Phaseolus aureus seedlings (1960), J. Biol. Chem., 235, 910-913.
[Munoz 1999] Munoz, R.; Lopez, R.; De Frutos, M.; Garcia, E. First molecular characterization of a uridine diphosphate galacturonate 4-epimerase: an enzyme required for capsular biosynthesis in Streptococcus pneumoniae type 1 (1999), Mol. Microbiol., 31, 703-713.
[Usadel 2004] Usadel, B.; Schluter, U.; Molhoj, M.; Gipmans, M.; Verma, R.; Kossmann, J.; Reiter, W.D.; Pauly, M. Identification and characterization of a UDP-D-glucuronate 4-epimerase in Arabidopsis (2004), FEBS Lett., 569, 327-331.
[Molhoj 2004] Molhoj, M.; Verma, R.; Reiter, W.D. The biosynthesis of D-galacturonate in plants. functional cloning and characterization of a membrane-anchored UDP-D-glucuronate 4-epimerase from Arabidopsis (2004), Plant Physiol., 135, 1221-1230.
[Gu 2004] Gu, X.; Bar-Peled, M. The biosynthesis of UDP-galacturonic acid in plants. Functional cloning and characterization of Arabidopsis UDP-D-glucuronic acid 4-epimerase (2004), Plant Physiol., 136, 4256-4264.
[Siddique 2009] Siddique, S.; Endres, S.; Atkins, J.M.; Szakasits, D.; Wieczorek, K.; Hofmann, J.; Blaukopf, C.; Urwin, P.E.; Tenhaken, R.; Grundler, F.M.; Kreil, D.P.; Bohlmann, H. Myo-inositol oxygenase genes are involved in the development of syncytia induced by Heterodera schachtii in Arabidopsis roots (2009), New Phytol., 184, 457-472.
[Gu 2009] Gu, X.; Wages, C.; Davis, K.; Guyett, P.; Bar-Peled, M. Enzymatic characterization and comparison of various poaceae UDP-GlcA 4-epimerase isoforms (2009), J. Biochem., 146, 527-534.
[Pang 2010] Pang, C.Y.; Wang, H.; Pang, Y.; Xu, C.; Jiao, Y.; Qin, Y.M.; Western, T.L.; Yu, S.X.; Zhu, Y.X. Comparative proteomics indicates that biosynthesis of pectic precursors is important for cotton fiber and Arabidopsis root hair elongation (2010), Mol. Cell. Proteomics, 9, 2019-2033.
[Wojtasik 2011] Wojtasik, W.; Kulma, A.; Kostyn, K.; Szopa, J. The changes in pectin metabolism in flax infected with Fusarium (2011), Plant Physiol. Biochem., 49, 862-872.
[Yin 2016] Yin, S.; Sun, Y.J.; Liu, M.; Li, L.N.; Kong, J.Q. cDNA isolation and functional characterization of UDP-D-glucuronic acid 4-epimerase family from Ornithogalum caudatum (2016), Molecules, 21, 1505 .